A compound

[Properties]
- Formula: C6H10O
- Exact mass: 98.0732
- Mol weight: 98.14

[Reactions]
- this compound + NADH + H+ <=> Cyclohexanol + NAD+ (R02229, EC 1.1.1.163, 1.1.1.245)
- this compound + Oxygen + NADPH + H+ <=> epsilon-Caprolactone + NADP+ + H2O (R02231, EC 1.14.13.22)
- (1-Hydroxycyclohexan-1-yl)acetyl-CoA <=> Acetyl-CoA + this compound (R02232, EC 4.1.3.35)
- Cyclohexylamine + Oxygen + H2O <=> this compound + Hydrogen peroxide + Ammonia (R02233, EC 1.4.3.12)
- this compound + Acceptor <=> Cyclohex-2-enone + Reduced acceptor (R02234, EC 1.3.99.14)

[Pathways]
- Caprolactam degradation (map00930)
- Microbial metabolism in diverse environments (map01120)
- Degradation of aromatic compounds (map01220)

Name of this compound: Cyclohexanone
KEGG compound C00414

[Cross-references]
- CAS: 108-94-1
- PubChem: 3704
- PDB-CCD: CYH[PDBj]
- NIKKAJI: J2.872J
